# Questinol
KEGG compound C17811
Also called: 1,6-Dihydroxy-3-(hydroxymethyl)-8-methoxy-9,10-anthracenedione

Properties:
Formula: C16H12O6
Exact mass: 300.0634
Mol weight: 300.26

Classification:
Lipids > PK  Polyketides > PK13 Aromatic polyketides > PK1304 Anthracenes and phenanthrenes
Phytochemical compounds > Polyketides > Anthraquinones > Anthraquinone type

Cross-references:
CAS: 35688-09-6
PubChem: 96024116
ChEBI: 81349
NIKKAJI: J269.595B
